Reaction: H2O + 4-Nitrophenyl-2-O-(4-O-methyl-alpha-D-glucuronosyl)-beta-D-xylopyranoside <-> p-Nitrophenyl-beta-D-xylopyranoside + 4-O-Methyl-D-glucuronic acid (SABIO-RK)

Cellvibrio japonicus: xylan alpha-1,2-glucuronosidase (EC 3.2.1.131), agu67A (B3PC73). Source: The alpha-glucuronidase, GlcA67A, of Cellvibrio japonicus utilizes the carboxylate and methyl groups of aldobiouronic acid as important substrate recognition determinants (PMID 12654910).
  H2O + 4-Nitrophenyl-2-O-(4-O-methyl-alpha-D-glucuronosyl)-beta-D-xylopyranoside => p-Nitrophenyl-beta-D-xylopyranoside + 4-O-Methyl-D-glucuronic acid; recombinant; pH 7, 37 °C; concentration(4-Nitrophenyl-2-O-(4-O-methyl-alpha-D-glucuronosyl)-beta-D-xylopyranoside) 2e-05 to 0.015 M, Km(4-Nitrophenyl-2-O-(4-O-methyl-alpha-D-glucuronosyl)-beta-D-xylopyranoside) 0.00021 ± 3e-05 M, kcat/Km(4-Nitrophenyl-2-O-(4-O-methyl-alpha-D-glucuronosyl)-beta-D-xylopyranoside) 6.67e+05 M^-1 s^-1, kcat 143 ± 1.1 s^-1
  H2O + 4-Nitrophenyl-2-O-(4-O-methyl-alpha-D-glucuronosyl)-beta-D-xylopyranoside => p-Nitrophenyl-beta-D-xylopyranoside + 4-O-Methyl-D-glucuronic acid
  4-Nitrophenyl-2-O-(4-O-methyl-alpha-D-glucuronosyl)-beta-D-xylopyranoside + H2O => 4-O-Methyl-D-glucuronic acid + p-Nitrophenyl-beta-D-xylopyranoside
  4-Nitrophenyl-2-O-(4-O-methyl-alpha-D-glucuronosyl)-beta-D-xylopyranoside + H2O => p-Nitrophenyl-beta-D-xylopyranoside + 4-O-Methyl-D-glucuronic acid
  H2O + 4-Nitrophenyl-2-O-(4-O-methyl-alpha-D-glucuronosyl)-beta-D-xylopyranoside => 4-O-Methyl-D-glucuronic acid + p-Nitrophenyl-beta-D-xylopyranoside
  4-Nitrophenyl-2-O-(4-O-methyl-alpha-D-glucuronosyl)-beta-D-xylopyranoside + H2O => p-Nitrophenyl-beta-D-xylopyranoside + 4-O-Methyl-D-glucuronic acid; rate law Product inhibition; recombinant; pH 7, 37 °C; concentration(4-O-Methyl-D-glucuronic acid) 0 to 0.002 M, Ki(4-O-Methyl-D-glucuronic acid) 0.00054 M, enthalpy change 19.43 J/mol
  H2O + 4-Nitrophenyl-2-O-(4-O-methyl-alpha-D-glucuronosyl)-beta-D-xylopyranoside => p-Nitrophenyl-beta-D-xylopyranoside + 4-O-Methyl-D-glucuronic acid; inhibited by Glucuronate; rate law Inhibition; recombinant; pH 7, 37 °C; enthalpy change 14.36 J/mol, Ki(Glucuronate) 0.00384 M, concentration(Glucuronate) 0 to 0.05 M
  H2O + 4-Nitrophenyl-2-O-(4-O-methyl-alpha-D-glucuronosyl)-beta-D-xylopyranoside => 4-O-Methyl-D-glucuronic acid + p-Nitrophenyl-beta-D-xylopyranoside; inhibited by Glucose; rate law Inhibition; recombinant; pH 7, 37 °C; Ki(Glucose) 0.0771 M, concentration(Glucose) 0 to 0.2 M, enthalpy change 6.615 J/mol
  H2O + 4-Nitrophenyl-2-O-(4-O-methyl-alpha-D-glucuronosyl)-beta-D-xylopyranoside => 4-O-Methyl-D-glucuronic acid + p-Nitrophenyl-beta-D-xylopyranoside; inhibited by Xylose; rate law Inhibition; recombinant; pH 7, 37 °C; Ki(Xylose) 0.0695 M, enthalpy change 6.866 J/mol, concentration(Xylose) 0 to 0.2 M
  4-Nitrophenyl-2-O-(4-O-methyl-alpha-D-glucuronosyl)-beta-D-xylopyranoside + H2O => p-Nitrophenyl-beta-D-xylopyranoside + 4-O-Methyl-D-glucuronic acid; inhibited by Xylose, Glucuronate; rate law Inhibition; recombinant; pH 7, 37 °C; enthalpy change 6.783 J/mol, concentration(Glucuronate) 0.015 M, concentration(Xylose) 0 to 0.2 M, Ki(Xylose) 0.0653 M
  4-Nitrophenyl-2-O-(4-O-methyl-alpha-D-glucuronosyl)-beta-D-xylopyranoside + H2O => p-Nitrophenyl-beta-D-xylopyranoside + 4-O-Methyl-D-glucuronic acid; inhibited by Glucuronate
  4-Nitrophenyl-2-O-(4-O-methyl-alpha-D-glucuronosyl)-beta-D-xylopyranoside + H2O => 4-O-Methyl-D-glucuronic acid + p-Nitrophenyl-beta-D-xylopyranoside; inhibited by Glucuronate